Reaction: (2E)-geraniol (MNXM740315) [side 1] = (2E)-geraniol (MNXM740315) [side 2]
Mass and charge balanced. Transport between compartments.
Compounds:
- (2E)-geraniol (MNXM740315; chebi:17447), C10H18O, charge 0, SMILES CC(C)=CCC/C(C)=C/CO

The same reaction in each source database:
- ModelSEED: Geraniol [inside] = Geraniol [outside]

Names: TR_met843_c_r

Source identifiers: ModelSEED rxn32973
MetaNetX MNXR180246
